A biochemical reaction

[Equation]
L-1-Pyrroline-3-hydroxy-5-carboxylate + NADP+ + 2 H2O <=> L-erythro-4-Hydroxyglutamate + NADPH + H+

[Compounds]
  H2O (C00001, H2O)
  NADPH (C00005, C21H30N7O17P3)
  NADP+ (C00006, C21H29N7O17P3)
  H+ (C00080, H)
  L-1-Pyrroline-3-hydroxy-5-carboxylate (C04281, C5H7NO3)
  L-erythro-4-Hydroxyglutamate (C05947, C5H9NO5)

[Substrate-product pairs]
  NADPH / NADP+ (RC00001)
  L-1-Pyrroline-3-hydroxy-5-carboxylate / L-erythro-4-Hydroxyglutamate (RC00255)

[Pathways]
  Arginine and proline metabolism (map00330)
  Metabolic pathways (map01100)

This reaction is L-1-pyrroline-3-hydroxy-5-carboxylate:NADP+ oxidoreductase.
KEGG reaction R04445

[Enzymes]
  1.5.1.13 Transferred to (EC 1.2.1.88)

[Orthologs]
  1-pyrroline-5-carboxylate dehydrogenase (K00294): human ALDH4A1; budding yeast PUT2; Arabidopsis ALDH12A1
  RHH-type transcriptional regulator, proline utilization regulon repressor / proline dehydrogenase / delta 1-pyrroline-5-carboxylate dehydrogenase (putA, K13821): E. coli putA

[Comment]
  possibly two-step reaction
  NADH (see R04444)

[Cross-references]
  RHEA: 24946
